Pathway figure: IAP antagonists promote bone metastasis via activation of alternative NFKB pathway
Paper: Anti-cancer IAP antagonists promote bone metastasis: a cautionary tale. Chang Yang, et al. J Bone Miner Metab. ;31(5):496-506. PMC3962044, F4
Candidate Homo sapiens genes, from OCR of the figure and alias matching: TNFRSF11A, TNFSF11, BIRC3, RELB, BIRC2

Caption: IAP antagonists promote bone metastasis via activation of alternative NF-κB pathway. The presence of IAP antagonists enhances the degradation of cIAP1/2, stabilizing more NIK, thereby increasing more osteoclastogenic signaling through p52/RelB. Elevated numbers of osteoclasts provide a favorable microenvironment for bone metastasis through release of tumor growth factors from bone matrix and a positive feedback loop from RANKL-secreting osteoblasts. Osteoclast inhibiting agents such as bisphosphonates can interrupt this vicious cycle, reducing the osteolytic and pro-tumor effects of IAP antagonists
